Reaction: C40 Medium chain length aliphatic Polyhydroxyalcanoate (MNXM1092044) + CoA (MNXM727276) = Pre existent Polyhydroxyalkanoate granule (MNXM1092425) + (3R)-3-hydroxybutanoyl-CoA (MNXM1364140)
Not balanced or not checked.

The same reaction in each source database:
- BiGG: Coenzyme A + C40 Medium chain length aliphatic Polyhydroxyalcanoate = (R)-3-Hydroxybutyryl-CoA + Pre existent Polyhydroxyalkanoate granule

Names: Poly 3 hydroxyalkanoate polymerase R 3 Hydroxybutanoyl CoA

Source identifiers: BiGG PHAPC40
MetaNetX MNXR160617
